EC 2.7.7.79: tRNAHis guanylyltransferase (BRENDA) (part 2 of 2)

Desai, R.; Kim, K.; Buechsenschuetz, H.C.; Chen, A.W.; Bi, Y.; Mann, M.R.; Turk, M.A.; Chung, C.Z.; Heinemann, I.U. Minimal requirements for reverse polymerization and tRNA repair by tRNAHis guanylyltransferase (2018), RNA Biol., 15, 614-622 .
Organisms: Ignicoccus hospitalis, Methanosarcina acetivorans, Pyrobaculum aerophilum, Pyrobaculum aerophilum ATCC 51768, Pyrobaculum aerophilum DSM 7523, Pyrobaculum aerophilum IM2, Pyrobaculum aerophilum JCM 9630, Pyrobaculum aerophilum NBRC 100827, Saccharomyces cerevisiae, Saccharomyces cerevisiae ATCC 204508
Protein: Igni_0485 (A8A9R6) [Ignicoccus hospitalis]; A0A1C7D1G9 [Methanosarcina acetivorans]; PAE0886 (Q8ZY97) [Pyrobaculum aerophilum, Pyrobaculum aerophilum ATCC 51768, Pyrobaculum aerophilum DSM 7523, Pyrobaculum aerophilum IM2, Pyrobaculum aerophilum JCM 9630, Pyrobaculum aerophilum NBRC 100827]; THG1 (P53215) [Saccharomyces cerevisiae, Saccharomyces cerevisiae ATCC 204508]
Natural substrates and products: p-tRNAHis + ATP + GTP + H2O -> pGp-tRNAHis + AMP + 2 diphosphate [Saccharomyces cerevisiae, Saccharomyces cerevisiae ATCC 204508]; p-tRNAHis + ATP + GTP + H2O -> pGp-tRNAHis + AMP + 2 diphosphate (overall reaction) [Ignicoccus hospitalis, Pyrobaculum aerophilum, Methanosarcina acetivorans, Pyrobaculum aerophilum DSM 7523, Pyrobaculum aerophilum IM2, Pyrobaculum aerophilum NBRC 100827, Pyrobaculum aerophilum ATCC 51768, Pyrobaculum aerophilum JCM 9630]
Substrates and products: enzyme activity assay with purified recombinant palm domains from Methanosarcina acetivorans Thg1 (MaPalm, amino acids 1-141) incubated with radiolabelled Escherichia coli tRNAHisDELTAG-1 and GTP. Substrate specificity analysis with tRNAHis substrates differing in the discrimination position 73, and different nucleotides, i.e. radiolabelled GTP and unlabeled GTP, ATP, UTP, and CTP, analysis of Thg1 sequence determinants for extended reverse polymerization. The palm domain of Thg1 is sufficient for catalytic activity [Methanosarcina acetivorans]; enzyme activity assay with purified recombinant palm domains from Pyrobaculum aerophilum Thg1 (PaPalm, amino acids 1-150) incubated with radiolabelled Escherichia coli tRNAHisDELTAG-1 and GTP. PaThg1 repairs truncated tRNA substrates. Substrate specificity analysis with tRNAHis substrates differing in the discrimination position 73, and different nucleotides, i.e. radiolabelled GTP and unlabeled GTP, ATP, UTP, and CTP, analysis of Thg1 sequence determinants for extended reverse polymerization. PaThg1 adds a single nucleotide to the guide RNAs and also to the control hammerhead ribozyme RNAs in the presence or absence of target RNAs. The palm domain of Thg1 is sufficient for catalytic activity [Pyrobaculum aerophilum, Pyrobaculum aerophilum DSM 7523, Pyrobaculum aerophilum IM2, Pyrobaculum aerophilum NBRC 100827, Pyrobaculum aerophilum ATCC 51768, Pyrobaculum aerophilum JCM 9630]; the enzyme is active in an in vitro activity assay with radiolabelled Escherichia coli tRNAHisDG-1 and recombinant wild-type IhThg1 enzyme. IhThg1 displays reduced enzyme activity with yeast tRNAHisDG-1, which encodes an A73 discriminator base in compared to Escherichia coli tRNAHisDG-1 with a C73 discriminator base. Radioactive product formation is observed in the presence or absence of ATP, suggesting that IhThg1 does not require ATP-dependent activation, but can utilize GTP, as observed for other archaeal-type Thg1 enzymes. . Substrate specificity analysis with tRNAHis substrates differing in the discrimination position 73, and different nucleotides, i.e. radiolabelled GTP and unlabeled GTP, ATP, UTP, and CTP, analysis of Thg1 sequence determinants for extended reverse polymerization. IhThg1 is active despite lacking conserved RNA recognition motifs. The palm domain of Thg1 is sufficient for catalytic activity [Ignicoccus hospitalis]
Cofactors: ATP (archaeal-type Thg1 enzymes are ATP-independent) [Pyrobaculum aerophilum, Methanosarcina acetivorans]; ATP (archaeal-type Thg1 enzymes are ATP-independent. Product formation is observed in the presence or absence of ATP, suggesting that IhThg1 does not require ATP-dependent activation, but can utilize GTP, as observed for other archaeal-type Thg1 enzymes) [Ignicoccus hospitalis]; ATP (eukaryotic Thg1 enzymes require ATP for substrate activation) [Saccharomyces cerevisiae]
Metals and ions: Mg2+ (required) [Saccharomyces cerevisiae, Ignicoccus hospitalis, Pyrobaculum aerophilum, Methanosarcina acetivorans]
Function: evolution (the archaeal type Thg1, which includes most archaeal and bacterial Thg1 enzymes, is phylogenetically distant from eukaryotic Thg1) [Saccharomyces cerevisiae]; evolution (the archaeal type Thg1, which includes most archaeal and bacterial Thg1 enzymes, is phylogenetically distant from eukaryotic Thg1. Thg1 is evolutionarily related to canonical 5'-3' forward polymerases but catalyzes reverse 3'-5' polymerization. Similar to its forward polymerase counterparts, Thg1 encodes the conserved catalytic palm domain and fingers domain. Naturally occurring minimal Thg1 enzyme from Ignicoccus hospitalis (IhThg1), which lacks parts of the conserved fingers domain, is catalytically active. And adds all four natural nucleotides to RNA substrates. The entire fingers domain of Methanosarcina acetivorans Thg1 and Pyrobaculum aerophilum Thg1 (PaThg1) is dispensable for enzymatic activity) [Pyrobaculum aerophilum, Methanosarcina acetivorans]; evolution (the archaeal type Thg1, which includes most archaeal and bacterial Thg1 enzymes, is phylogenetically distant from eukaryotic Thg1. Thg1 is evolutionarily related to canonical 5'-3' forward polymerases but catalyzes reverse 3'-5' polymerization. Similar to its forward polymerase counterparts, Thg1 encodes the conserved catalytic palm domain and fingers domain. Naturally occurring minimal Thg1 enzyme from Ignicoccus hospitalis (IhThg1), which lacks parts of the conserved fingers domain, is catalytically active. And adds all four natural nucleotides to RNA substrates. The entire fingers domain of Methanosarcina acetivorans Thg1 and Pyrobaculum aerophilum Thg1 (PaThg1) is dispensable for enzymatic activity. Naturally occurring Thg1 enzyme from Ignicoccus hospitalis (IhThg1) lacks several sections of the protein, and aligns poorly with other Thg1 sequences, it is identified in a large Thg1 phylogenetic analysis) [Ignicoccus hospitalis]; malfunction (identification of residues in yeast Thg1 that play a part in preventing extended polymerization. Mutation of these residues with alanine results in extended reverse polymerization) [Saccharomyces cerevisiae]; identification of residues in yeast Thg1 that play a part in preventing extended polymerization. Mutation of these residues with alanine results in extended reverse polymerization [Saccharomyces cerevisiae]; Thg1 encodes the conserved catalytic palm domain and fingers domain. Naturally occurring minimal Thg1 enzyme from Ignicoccus hospitalis (IhThg1), which lacks parts of the conserved fingers domain, is catalytically active. And adds all four natural nucleotides to RNA substrates. The entire fingers domain of Methanosarcina acetivorans Thg1 and Pyrobaculum aerophilum Thg1 (PaThg1) is dispensable for enzymatic activity [Pyrobaculum aerophilum, Methanosarcina acetivorans]; Thg1 encodes the conserved catalytic palm domain and fingers domain. Naturally occurring minimal Thg1 enzyme from Ignicoccus hospitalis (IhThg1), which lacks parts of the conserved fingers domain, is catalytically active. And adds all four natural nucleotides to RNA substrates. The entire fingers domain of Methanosarcina acetivorans Thg1 and Pyrobaculum aerophilum Thg1 (PaThg1) is dispensable for enzymatic activity. The catalytic palm domain of IgThg1 can promote forward or reverse extension of a polynucleotide chain and substrate orientation correlates with the direction of polymerization [Ignicoccus hospitalis]; physiological function (tRNAHis guanylyltransferase (Thg1) has unique reverse (3'-5') polymerase activity occurring in all three domains of life) [Ignicoccus hospitalis, Methanosarcina acetivorans]; physiological function (tRNAHis guanylyltransferase (Thg1) has unique reverse (3'-5') polymerase activity occurring in all three domains of life. Most eukaryotic Thg1 homologs are essential genes involved in tRNAHis maturation. These enzymes normally catalyze a single 5' guanylation of tRNAHis lacking the essential G-1 identity element required for aminoacylation. G-1 is the critical identity element that histidyl-tRNA synthetase (HisRS) uses to recognize its cognate tRNA, enabling HisRS to differentiate tRNAHis from the pool of other cellular tRNAs) [Saccharomyces cerevisiae]
Function: physiological function (tRNAHis guanylyltransferase (Thg1) has unique reverse (3'-5') polymerase activity occurring in all three domains of life. PaThg1 catalyzes extended, template dependent tRNA repair, adding up to 13 nucleotides to a truncated tRNAHis substrate. PaThg1 fully restores the near correct sequence of the D- and acceptor stem, but also produces incompletely and incorrectly repaired tRNA products) [Pyrobaculum aerophilum]
Temperature optimum: 37 °C (assay at) [Ignicoccus hospitalis]
Temperature range: 37 °C (the enzyme is active at 37°C, but not at 65°C) [Ignicoccus hospitalis]
Cloning: gene thg1, DNA and amino acid sequence determination and analysis, phylogenetic analysis, recombinant enzyme expression [Ignicoccus hospitalis]; recombinant expression of only the palm domains from Methanosarcina acetivorans Thg1 (MaPalm, amino acids 1-141) [Methanosarcina acetivorans]; recombinant expression of only the palm domains from Pyrobaculum aerophilum Thg1 (PaPalm, amino acids 1-150) [Pyrobaculum aerophilum]
Names used: IhThg1 [Ignicoccus hospitalis]; MaThg1 [Methanosarcina acetivorans]; PaThg1 [Saccharomyces cerevisiae, Pyrobaculum aerophilum]; THG1 [Saccharomyces cerevisiae, Ignicoccus hospitalis, Pyrobaculum aerophilum, Methanosarcina acetivorans]; Thg1 domain-containing protein (UniProt) [Ignicoccus hospitalis, Pyrobaculum aerophilum]; tRNA(His)-5'-guanylyltransferase (Thg1) like protein (UniProt) [Methanosarcina acetivorans]